Curated chemical-gene interactions, Comparative Toxicogenomics Database (part 2 of 4)
Organism: Homo sapiens

- [the compound binds to Copper] which results in decreased expression of GCGR mRNA (PMID 24690739)
- [the compound binds to Copper] which results in decreased expression of GCNA mRNA (PMID 24690739)
- [the compound binds to Copper] which results in decreased expression of GEM mRNA (PMID 24690739)
- [the compound binds to Copper] which results in decreased expression of GEMIN6 mRNA (PMID 24690739)
- [the compound binds to Copper] which results in increased expression of GLG1 mRNA (PMID 24690739)
- [the compound binds to Copper] which results in decreased expression of GLRX2 mRNA (PMID 24690739)
- [the compound binds to Copper] which results in decreased expression of GOSR2 mRNA (PMID 24690739)
- [the compound binds to Copper] which results in increased expression of GPSM1 mRNA (PMID 24690739)
- [the compound binds to Copper] which results in increased expression of GPT2 mRNA (PMID 24690739)
- [the compound binds to Copper] which results in increased expression of GRAMD1A mRNA (PMID 24690739)
- [the compound binds to Copper] which results in increased expression of GRAMD2B mRNA (PMID 24690739)
- [the compound binds to Copper] which results in decreased expression of GRWD1 mRNA (PMID 24690739)
- the compound binds to and results in decreased activity of GSDMD protein (PMID 32367036)
- the compound inhibits the reaction [[Lipopolysaccharides co-treated with Adenosine Triphosphate] results in increased expression of GSDMD protein] (PMID 33851234)
- [the compound binds to Copper] which results in increased expression of GSDME mRNA (PMID 24690739)
- [the compound binds to Copper] which results in decreased expression of GTF2B mRNA (PMID 24690739)
- [the compound binds to Copper] which results in decreased expression of H2AC19 mRNA (PMID 24690739)
- [the compound binds to Copper] which results in decreased expression of H2AC20 mRNA (PMID 24690739)
- the compound inhibits the reaction [captax results in increased expression of H2AX protein] (PMID 35279910)
- the compound inhibits the reaction [propylene dichloride results in increased phosphorylation of H2AX protein] (PMID 28300663)
- the compound inhibits the reaction [Trichloroethylene results in increased phosphorylation of H2AX protein] (PMID 29722447)
- [the compound binds to Copper] which results in decreased expression of H2BC12 mRNA (PMID 24690739)
- [the compound binds to Copper] which results in decreased expression of H2BC8 mRNA (PMID 24690739)
- [the compound binds to Copper] which results in decreased expression of H3-4 mRNA (PMID 24690739)
- [the compound binds to Copper] which results in decreased expression of H3C12 mRNA (PMID 24690739)
- [the compound binds to Copper] which results in increased expression of H6PD mRNA (PMID 24690739)
- [the compound binds to Copper] which results in decreased expression of HBA1 mRNA (PMID 24690739)
- [the compound binds to Copper] which results in decreased expression of HBEGF mRNA (PMID 24690739)
- the compound promotes the reaction [Primaquine results in increased expression of HBG2 protein] (PMID 19616568)
- [the compound binds to Copper] which results in decreased expression of HES1 mRNA (PMID 24690739)
- [the compound binds to Copper] which results in decreased expression of HES6 mRNA (PMID 24690739)
- [the compound binds to Copper] which results in increased expression of HLA-B mRNA (PMID 24690739)
- [the compound binds to Copper] which results in increased expression of HLA-F mRNA (PMID 24690739)
- [the compound binds to Copper] which results in decreased expression of HMOX1 mRNA (PMID 24690739)
- [the compound co-treated with Zinc Sulfate] results in increased expression of HMOX1 mRNA (PMID 32712770)
- MTF1 protein affects the reaction [the compound results in increased expression of HMOX1 mRNA] (PMID 32661532)
- [the compound binds to Copper] which results in increased expression of HNRNPA2B1 mRNA (PMID 24690739)
- [the compound binds to Copper] which results in decreased expression of HOXD1 mRNA (PMID 24690739)
- [the compound binds to Copper] which results in decreased expression of HRK mRNA (PMID 24690739)
- [the compound binds to Copper] which results in decreased expression of HS3ST2 mRNA (PMID 24690739)
- [the compound co-treated with NAD] binds to HSD11B1 protein (PMID 25526675)
- [the compound binds to Copper] which results in decreased expression of HSP90AA1 mRNA (PMID 24690739)
- [the compound binds to Copper] which results in decreased expression of HSP90AB1 mRNA (PMID 24690739)
- [the compound binds to Copper] which results in decreased expression of HSPA1A mRNA (PMID 24690739)
- [the compound binds to Copper] which results in decreased expression of HSPA1B mRNA (PMID 24690739)
- [the compound binds to Copper] which results in decreased expression of HSPA1L mRNA (PMID 24690739)
- [the compound binds to Copper] which results in decreased expression of HSPA4 mRNA (PMID 24690739)
- [the compound binds to Copper] which results in decreased expression of HSPA6 mRNA (PMID 24690739)
- [the compound binds to Copper] which results in decreased expression of HSPA8 mRNA (PMID 24690739)
- [the compound binds to Copper] which results in decreased expression of HSPB1 mRNA (PMID 24690739)
- [the compound binds to Copper] which results in decreased expression of HSPB8 mRNA (PMID 24690739)
- [the compound binds to Copper] which results in decreased expression of HSPH1 mRNA (PMID 24690739)
- [the compound binds to Copper] which results in increased expression of HTR2B mRNA (PMID 24690739)
- [the compound binds to Copper] which results in decreased expression of ID2 mRNA (PMID 24690739)
- [the compound binds to Copper] which results in decreased expression of IER5 mRNA (PMID 24690739)
- [the compound binds to Copper] which results in increased expression of IFIT1 mRNA (PMID 24690739)
- [the compound binds to Copper] which results in increased expression of IFIT2 mRNA (PMID 24690739)
- [the compound binds to Copper] which results in increased expression of IFIT3 mRNA (PMID 24690739)
- [the compound binds to Copper] which results in increased expression of IFNGR2 mRNA (PMID 24690739)
- [the compound binds to Copper] which results in decreased expression of IGF2-AS mRNA (PMID 24690739)
- [the compound binds to Copper] which results in increased expression of IGF2R mRNA (PMID 24690739)
- [the compound binds to Copper] which results in increased expression of IGFBP7 mRNA (PMID 24690739)
- [the compound binds to Copper] which results in increased expression of IGFBP7 protein (PMID 24690739)
- [the compound co-treated with Adenosine Triphosphate] inhibits the reaction [[Lipopolysaccharides co-treated with Adenosine Triphosphate] results in increased secretion of IL18 protein] (PMID 33579316)
- the compound inhibits the reaction [[Lipopolysaccharides co-treated with Adenosine Triphosphate] results in increased secretion of IL18 protein] (PMID 33851234)
- [the compound binds to Copper] which results in increased expression of IL1A mRNA (PMID 24690739)
- [the compound binds to Copper] which results in increased expression of IL1B mRNA (PMID 24690739)
- [the compound co-treated with Adenosine Triphosphate] inhibits the reaction [[Lipopolysaccharides co-treated with Adenosine Triphosphate] results in increased secretion of IL1B protein] (PMID 33579316)
- [the compound co-treated with Zinc Sulfate] inhibits the reaction [Lipopolysaccharides results in increased secretion of IL1B protein] (PMID 32712770)
- the compound inhibits the reaction [Dimethylnitrosamine results in increased expression of IL1B mRNA] (PMID 39395750)
- the compound inhibits the reaction [divinyl sulfone results in increased secretion of IL1B protein] (PMID 38172301)
- the compound inhibits the reaction [[Lipopolysaccharides co-treated with Adenosine Triphosphate] results in increased secretion of IL1B protein] (PMID 33851234)
- the compound inhibits the reaction [Nigericin results in increased secretion of IL1B protein] (PMID 32367036)
- [the compound binds to Copper] which results in increased expression of IL6 mRNA (PMID 24690739)
- [the compound co-treated with Zinc Sulfate] inhibits the reaction [Lipopolysaccharides results in increased secretion of IL6 protein] (PMID 32712770)
- the compound inhibits the reaction [Dimethylnitrosamine results in increased expression of IL6 mRNA] (PMID 39395750)
- the compound inhibits the reaction [[Lipopolysaccharides co-treated with Adenosine Triphosphate] results in increased secretion of IL6 protein] (PMID 33851234)
- [the compound binds to Copper] which results in decreased expression of INSIG1 mRNA (PMID 24690739)
- [the compound binds to Copper] which results in decreased expression of IRF8 mRNA (PMID 24690739)
- [the compound binds to Copper] which results in decreased expression of ISY1 mRNA (PMID 24690739)
- [the compound binds to Copper] which results in increased expression of ITGA11 mRNA (PMID 24690739)
- [the compound binds to Copper] which results in increased expression of ITGA3 mRNA (PMID 24690739)
- [the compound binds to Copper] which results in increased expression of ITGAV mRNA (PMID 24690739)
- [the compound binds to Copper] which results in increased expression of ITGB1 mRNA (PMID 24690739)
- [the compound binds to Copper] which results in increased expression of ITGB5 mRNA (PMID 24690739)
- [the compound binds to Copper] which results in increased expression of JAG2 mRNA (PMID 24690739)
- [the compound binds to Copper] which results in decreased expression of JSRP1 mRNA (PMID 24690739)
- Acetylcysteine inhibits the reaction [[Copper co-treated with the compound] results in increased phosphorylation of JUN protein] (PMID 23033007)
- [Copper co-treated with the compound co-treated with Gemcitabine] results in increased expression of and results in increased phosphorylation of JUN protein (PMID 23033007)
- [Copper co-treated with the compound] results in increased expression of and results in increased phosphorylation of JUN protein (PMID 23033007)
- [the compound co-treated with cupric chloride co-treated with Doxorubicin] results in increased expression of and results in increased phosphorylation of JUN protein (PMID 21911303)
- pyrazolanthrone inhibits the reaction [[the compound co-treated with Copper co-treated with Doxorubicin] results in increased phosphorylation of and results in increased expression of JUN protein] (PMID 21911303)
- [the compound binds to Copper] which results in increased expression of KCNG1 mRNA (PMID 24690739)
- [the compound binds to Copper] which results in decreased expression of KHDRBS3 mRNA (PMID 24690739)
- [the compound binds to Copper] which results in decreased expression of KLF10 mRNA (PMID 24690739)
- [the compound binds to Copper] which results in increased expression of KLHL22 mRNA (PMID 24690739)
- [the compound binds to Copper] which results in increased expression of KLHL5 mRNA (PMID 24690739)
- [the compound binds to Copper] which results in decreased expression of KRT75 mRNA (PMID 24690739)
- [the compound binds to Copper] which results in increased expression of LAMC1 mRNA (PMID 24690739)
- [the compound binds to Copper] which results in decreased expression of LAMTOR3 mRNA (PMID 24690739)
- [the compound binds to Copper] which results in increased expression of LEMD2 mRNA (PMID 24690739)
- [the compound binds to Copper] which results in increased expression of LIMCH1 mRNA (PMID 24690739)
- [the compound binds to Copper] which results in decreased expression of LINC01554 mRNA (PMID 24690739)
- [the compound binds to Copper] which results in decreased expression of LIPT1 mRNA (PMID 24690739)
- [the compound binds to Copper] which results in decreased expression of LMCD1 mRNA (PMID 24690739)
- [the compound binds to Copper] which results in decreased expression of LMTK2 mRNA (PMID 24690739)
- [the compound binds to Copper] which results in decreased expression of LORICRIN mRNA (PMID 24690739)
- [the compound binds to Copper] which results in increased expression of LRATD2 mRNA (PMID 24690739)
- [the compound binds to Copper] which results in increased expression of LRP8 mRNA (PMID 24690739)
- [the compound binds to Copper] which results in decreased expression of LSMEM1 mRNA (PMID 24690739)
- [the compound binds to Copper] which results in increased expression of LTB4R mRNA (PMID 24690739)
- [the compound binds to Copper] which results in increased expression of MACF1 mRNA (PMID 24690739)
- [the compound binds to Copper] which results in decreased expression of MAD2L1BP mRNA (PMID 24690739)
- [the compound binds to Copper] which results in decreased expression of MAFB mRNA (PMID 24690739)
- [the compound binds to Copper] which results in decreased expression of MAGOH mRNA (PMID 24690739)
- [the compound binds to Copper] which results in increased expression of MAN1B1 mRNA (PMID 24690739)
- [the compound binds to Copper] which results in decreased expression of MAOA mRNA (PMID 24690739)
- the compound inhibits the reaction [MAOA protein results in increased metabolism of psilocin] (PMID 39751877)
- [the compound binds to Copper] which results in decreased expression of MAP1LC3B mRNA (PMID 24690739)
- [the compound binds to Copper] which results in decreased expression of MAP2K3 mRNA (PMID 24690739)
- [the compound binds to Copper] which results in decreased expression of MAP3K13 mRNA (PMID 24690739)
- [the compound binds to Copper] which results in increased expression of MAP3K20 mRNA (PMID 24690739)
- [Copper co-treated with the compound co-treated with Gemcitabine] results in increased phosphorylation of MAPK1 protein (PMID 23033007)
- [Copper co-treated with the compound] results in increased phosphorylation of MAPK1 protein (PMID 23033007)
- the compound inhibits the reaction [Dimethylnitrosamine results in increased phosphorylation of MAPK1 protein] (PMID 39395750)
- [Copper co-treated with the compound co-treated with Gemcitabine] results in increased phosphorylation of MAPK3 protein (PMID 23033007)
- [Copper co-treated with the compound] results in increased phosphorylation of MAPK3 protein (PMID 23033007)
- the compound inhibits the reaction [Dimethylnitrosamine results in increased phosphorylation of MAPK3 protein] (PMID 39395750)
- [the compound binds to Copper] which results in increased phosphorylation of MAPK8 protein (PMID 24690739)
- [the compound binds to Copper] which results in increased phosphorylation of MAPK9 protein (PMID 24690739)
- [the compound binds to Copper] which results in decreased expression of MAPRE2 mRNA (PMID 24690739)
- cupric chloride promotes the reaction [the compound results in decreased expression of MCM2 mRNA] (PMID 19789329)
- cupric chloride promotes the reaction [the compound results in decreased expression of MCM5 mRNA] (PMID 19789329)
- Bortezomib inhibits the reaction [the compound results in increased degradation of MGMT protein] (PMID 24193513)
- [the compound binds to Copper] which results in decreased expression of and results in decreased activity of MGMT protein (PMID 24193513)
- [the compound co-treated with cupric chloride] affects the expression of and affects the activity of MGMT protein (PMID 24193513)
- the compound inhibits the reaction [O(6)-benzylguanine binds to MGMT protein] (PMID 24193513)
- the compound results in decreased expression of and results in decreased activity of MGMT protein (PMID 24193513)
- [the compound binds to Copper] which results in decreased expression of MIDN mRNA (PMID 24690739)
- [the compound binds to Copper] which results in decreased expression of MIX23 mRNA (PMID 24690739)
- [the compound binds to Copper] which results in decreased expression of MMP10 mRNA (PMID 24690739)
- [the compound binds to Copper] which results in decreased expression of MMP3 mRNA (PMID 24690739)
- [the compound binds to Copper] which results in increased expression of MPPE1 mRNA (PMID 24690739)
- [the compound binds to Copper] which results in decreased expression of MRPL10 mRNA (PMID 24690739)
- [the compound binds to Copper] which results in decreased expression of MRPL18 mRNA (PMID 24690739)
- [the compound binds to Copper] which results in decreased expression of MRPL45 mRNA (PMID 24690739)
- [the compound binds to Copper] which results in decreased expression of MT1A mRNA (PMID 24690739)
- cupric chloride promotes the reaction [the compound results in increased expression of MT1B mRNA] (PMID 19789329)
- [the compound binds to Copper] which results in decreased expression of MT1B mRNA (PMID 24690739)
- cupric chloride promotes the reaction [the compound results in increased expression of MT1F mRNA] (PMID 19789329)
- [the compound binds to Copper] which results in decreased expression of MT1F mRNA (PMID 24690739)
- cupric chloride promotes the reaction [the compound results in increased expression of MT1G mRNA] (PMID 19789329)
- [the compound binds to Copper] which results in decreased expression of MT1G mRNA (PMID 24690739)
- [the compound binds to Copper] which results in decreased expression of MT1L mRNA (PMID 24690739)
- MTF1 protein affects the reaction [the compound results in increased expression of MT1M mRNA] (PMID 32661532)
- cupric chloride promotes the reaction [the compound results in increased expression of MT1X mRNA] (PMID 19789329)
- [the compound binds to Copper] which results in decreased expression of MT1X mRNA (PMID 24690739)
- cupric chloride promotes the reaction [the compound results in increased expression of MT2A mRNA] (PMID 19789329)
- MTF1 protein affects the reaction [the compound results in increased expression of MT2A mRNA] (PMID 32661532)
- [the compound binds to Copper] which results in decreased expression of MT3 mRNA (PMID 24690739)
- [the compound binds to Copper] which results in decreased expression of MTF1 mRNA (PMID 24690739)
- [the compound binds to Copper] which results in increased expression of MX1 mRNA (PMID 24690739)
- [the compound binds to Copper] which results in decreased expression of MYLIP mRNA (PMID 24690739)
- [the compound binds to Copper] which results in increased expression of MYLK mRNA (PMID 24690739)
- [the compound binds to Copper] which results in increased expression of NAT14 mRNA (PMID 24690739)
- [the compound binds to Copper] which results in decreased expression of NAT5 mRNA (PMID 24690739)
- [the compound binds to Copper] which results in increased expression of NBPF3 mRNA (PMID 24690739)
- [the compound binds to Copper] which results in increased expression of NCEH1 mRNA (PMID 24690739)
- [the compound binds to Copper] which results in increased expression of NCOA7 mRNA (PMID 24690739)
- [the compound binds to Copper] which results in increased expression of NCSTN mRNA (PMID 24690739)
- [the compound binds to Copper] which results in decreased expression of NEFH mRNA (PMID 24690739)
- [the compound binds to Copper] which results in increased expression of NFE2L3 mRNA (PMID 24690739)
- [the compound binds to Copper] which results in increased expression of NFKB1 mRNA (PMID 24690739)
- [the compound binds to Copper] which results in increased expression of NFKBIA protein (PMID 24690739)
- [the compound binds to Copper] which results in increased expression of NFKBIB protein (PMID 24690739)
- [the compound binds to Copper] which results in decreased expression of NGDN mRNA (PMID 24690739)
- [the compound binds to Copper] which results in increased expression of NIBAN1 mRNA (PMID 24690739)
- [the compound binds to Copper] which results in decreased expression of NME1-NME2 mRNA (PMID 24690739)
- [the compound binds to Copper] which results in decreased expression of NOL12 mRNA (PMID 24690739)
- [the compound binds to Copper] which results in decreased expression of NOSIP mRNA (PMID 24690739)
- [the compound binds to Copper] which results in decreased expression of NP mRNA (PMID 24690739)
- [the compound binds to Copper] which results in increased expression of NPEPL1 mRNA (PMID 24690739)
- [the compound binds to Copper] which results in decreased expression of NPPB mRNA (PMID 24690739)
- [the compound binds to Copper] which results in decreased expression of NPTX2 mRNA (PMID 24690739)
- the compound binds to and results in increased activity of NR1I2 protein (PMID 33049310)
- [the compound binds to Copper] which results in decreased expression of NRARP mRNA (PMID 24690739)
- [the compound binds to Copper] which results in decreased expression of NRAS mRNA (PMID 24690739)
- [the compound binds to Copper] which results in increased expression of NRP1 mRNA (PMID 24690739)
- [the compound binds to Copper] which results in increased expression of NSUN5P2 mRNA (PMID 24690739)
- [the compound binds to Copper] which results in increased expression of NT5E mRNA (PMID 24690739)
- [the compound binds to Copper] which results in decreased expression of NUBP1 mRNA (PMID 24690739)
- [the compound binds to Copper] which results in decreased expression of NXF1 mRNA (PMID 24690739)
- [the compound binds to Copper] which results in decreased expression of NXT2 mRNA (PMID 24690739)
- [the compound binds to Copper] which results in increased expression of OASL mRNA (PMID 24690739)
- [the compound binds to Copper] which results in increased expression of OSMR mRNA (PMID 24690739)
- [the compound binds to Copper] which results in increased expression of P3H3 mRNA (PMID 24690739)
- [the compound binds to Copper] which results in increased expression of P3H4 mRNA (PMID 24690739)
- [Copper co-treated with the compound] results in increased cleavage of PARP1 protein (PMID 23033007)
- [the compound binds to Copper] which results in increased cleavage of PARP1 protein (PMID 17079463, 24690739)
- [the compound co-treated with cupric chloride] results in increased cleavage of PARP1 protein (PMID 19789329)
- the compound promotes the reaction [Carmustine results in increased cleavage of PARP1 protein] (PMID 24193513)
- [the compound binds to Copper] which results in increased expression of PCK2 mRNA (PMID 24690739)
- [the compound binds to Copper] which results in increased expression of PCNX4 mRNA (PMID 24690739)
- [the compound binds to Copper] which results in increased expression of PDE5A mRNA (PMID 24690739)
- [the compound binds to Copper] which results in increased expression of PDGFRB mRNA (PMID 24690739)
- [the compound binds to Copper] which results in increased expression of PDLIM5 mRNA (PMID 24690739)
- [the compound binds to Copper] which results in increased expression of and results in increased phosphorylation of and results in increased ubiquitination of PDPN protein (PMID 24690739)
- [the compound binds to Copper] which results in decreased expression of PDRG1 mRNA (PMID 24690739)
- [the compound binds to Copper] which results in decreased expression of PHLDA2 mRNA (PMID 24690739)
- [the compound binds to Copper] which results in increased expression of PHLDB2 mRNA (PMID 24690739)
- [the compound binds to Copper] which results in increased expression of PIGQ mRNA (PMID 24690739)
- [the compound binds to Copper] which results in increased expression of PIK3IP1 mRNA (PMID 24690739)
- [the compound binds to Copper] which results in decreased expression of PIN4P1 mRNA (PMID 24690739)
- [the compound binds to Copper] which results in decreased expression of PIP4K2A mRNA (PMID 24690739)
- [the compound binds to Copper] which results in increased expression of PLOD2 mRNA (PMID 24690739)
- [the compound binds to Copper] which results in decreased expression of PLPBP mRNA (PMID 24690739)
- [the compound binds to Copper] which results in increased expression of PLSCR4 mRNA (PMID 24690739)
- [the compound binds to Copper] which results in increased expression of PLXNB2 mRNA (PMID 24690739)
- [the compound binds to Copper] which results in decreased expression of PNLDC1 mRNA (PMID 24690739)
- [the compound binds to Copper] which results in increased expression of PNMA2 mRNA (PMID 24690739)
- [the compound binds to Copper] which results in decreased expression of POLR2C mRNA (PMID 24690739)
- [the compound binds to Copper] which results in decreased expression of POLR2M mRNA (PMID 24690739)
- [the compound binds to Copper] which results in decreased expression of POP4 mRNA (PMID 24690739)
- [the compound binds to Copper] which results in increased expression of POSTN mRNA (PMID 24690739)
- the compound binds to and results in increased activity of PPARG protein (PMID 33049310)
- [the compound binds to Copper] which results in decreased expression of PPIA mRNA (PMID 24690739)

Compound: Disulfiram (MeSH D004221)
